Relations of Homo sapiens MIR4286 in Comparative Toxicogenomics Database, through Pathway Commons

MIR4286 is affected by Licochalcone B [PMID 33647349]; Silver [PMID 26551752]; rotenone [PMID 30927257]; sodium arsenite [PMID 34032870]; valproic acid [PMID 29154799].